# EutR regulon

Organism: Burkholderia sp. 383
Source: RegPrecise 3
Regulator type: Transcription factor
Size: 3 genes in 2 operons
Method: comparative genomics reconstruction; positions are relative to the first gene's start codon

Regulated operons:
- PF01019-PF00375. Sites: TCTGTAATAAAACAAACATA at -216 (score 4.9); AATGTATTGTTTATTACATG at -100 (score 5.7). Genes: PF01019 (Bcep18194_B0996): Gamma-glutamyltranspeptidase (EC 2.3.2.2); PF00375 (Bcep18194_B0997): C4-dicarboxylate transport protein.
- eutR. Site: TATGTTTGTTTTATTACAGA at -167 (score 4.9). Genes: eutR (Bcep18194_B0995): Transcriptional regulator of ethanolamine utilization, RpiR family.

Regulator family: RpiR
Regulator locus tag: Bcep18194_B0995
Regulog: EutR - Burkholderia
